chlorogenate hydrolase
EC 3.1.1.42
Class: Hydrolases > Acting on ester bonds > Carboxylic-ester hydrolases
Systematic name: chlorogenate hydrolase
Also called: chlorogenase; chlorogenic acid esterase

[Reaction]
  chlorogenate + H2O = caffeate + quinate

[Reactions in KEGG]
  Chlorogenate + H2O <=> Caffeate + Quinate (R02997)

[Substrates]
  chlorogenate; H2O

[Products]
  caffeate; quinate

[Comment]
  Also acts, more slowly, on isochlorogenate. No other substrates are known.

[Orthologs]
  chlorogenate hydrolase (CHLE, K28838)

[History]
  EC 3.1.1.42 created 1981

[References]
  Schobel B and Pollmann W. Isolation and characterization of a chlorogenic acid esterase from Aspergillus niger. Z Naturforsch [C] 35:209-12 (1980) PMID:7385941
  Schobel B and Pollmann W. [Further characterization of a chlorogenic acid hydrolase from Aspergillus niger (author's transl)] Z Naturforsch [C] 35:699-701 (1980) PMID:7445677
